L-lysine biosynthesis via AAA pathway in Schizosaccharomyces pombe (strain 972 / ATCC 24843) (Fission yeast)

Class: Amino-acid biosynthesis

Sub-pathway: L-alpha-aminoadipate from 2-oxoglutarate
Step 1 of 5: Homocitrate synthase, mitochondrial, gene lys4, UniProt Q9Y823, EC 2.3.3.14
  acetyl-CoA + 2-oxoglutarate + H2O => (2R)-homocitrate + CoA + H(+) [RHEA:12929] PMID:19776021, PMID:20089861
  Cofactors: Mg(2+), Mn(2+), Zn(2+), Co(2+)
  Regulation: The activity is controlled by feedback inhibition by L-lysine, the final product of the pathway that acts as a competitive inhibitor of 2-oxoglutarate.
  Location: Mitochondrion
  Function: Catalyzes the aldol-type condensation of 2-oxoglutarate with acetyl-CoA to yield homocitrate, the first step of the alpha-aminoadipate (AAA) lysine biosynthesis pathway.
  Evidence for the pathway: experimental (PMID:19776021, PMID:20089861)
Step 2 of 5: Aconitase-ribosomal protein bL21m fusion protein, gene aco2, UniProt Q9P7D4, EC 4.2.1.-
  (2R)-homocitrate = cis-homoaconitate + H2O [RHEA:26101]
  Cofactors: [4Fe-4S] cluster
  Location: [Isoform Long]: Mitochondrion. Nucleus. [Isoform Short]: Mitochondrion
  Function: Catalyzes the reversible dehydration of (R)-homocitrate to cis-homoaconitate, a step in the alpha-aminoadipate pathway for lysine biosynthesis.
  Function: [Isoform Long]: Component of the mitochondrial ribosome (mitoribosome), a dedicated translation machinery responsible for the synthesis of mitochondrial genome-encoded proteins, including at least some of the essential transmembrane subunits of the mitochondrial respiratory chain. The mitoribosomes are attached to the mitochondrial inner membrane and translation products are cotranslationally integrated into the membrane.
  Evidence for the pathway: by similarity
Step 3 of 5: Homoaconitase, mitochondrial, gene lys2, UniProt Q9UT74, EC 4.2.1.36
  (2R,3S)-homoisocitrate = cis-homoaconitate + H2O [RHEA:15485]
  Cofactors: [4Fe-4S] cluster
  Location: Mitochondrion
  Evidence for the pathway: curator inference (PMID:3142867)
Step 4 of 5: Homoisocitrate dehydrogenase, gene lys12, UniProt O14104, EC 1.1.1.87
  (2R,3S)-homoisocitrate + NAD(+) = 2-oxoadipate + CO2 + NADH [RHEA:11900]
  Cofactors: Mg(2+)
  Location: Cytoplasm

Sub-pathway: L-lysine from L-alpha-aminoadipate (fungal route)
Step 1 of 3: L-2-aminoadipate reductase, gene lys1, UniProt P40976, EC 1.2.1.31, 1.2.1.95
  (S)-2-amino-6-oxohexanoate + NADP(+) + H2O = L-2-aminoadipate + NADPH + 2 H(+) [RHEA:12304]
  (S)-2-amino-6-oxohexanoate + NAD(+) + H2O = L-2-aminoadipate + NADH + 2 H(+) [RHEA:12308]
  (S)-2-amino-6-oxohexanoate + AMP + diphosphate + NADP(+) = L-2-aminoadipate + NADPH + ATP + H(+) [RHEA:46936]
  Cofactors: pantetheine 4'-phosphate
  Location: Cytoplasm
Step 2 of 3: Saccharopine dehydrogenase [NADP(+), L-glutamate-forming], gene lys9, UniProt O59711, EC 1.5.1.10
  L-saccharopine + NADP(+) + H2O = (S)-2-amino-6-oxohexanoate + L-glutamate + NADPH + H(+) [RHEA:10020]
  Location: Cytoplasm
Step 3 of 3: Saccharopine dehydrogenase [NAD(+), L-lysine-forming], gene lys3, UniProt Q09694, EC 1.5.1.7
  L-saccharopine + NAD(+) + H2O = L-lysine + 2-oxoglutarate + NADH + H(+) [RHEA:12440]
  Evidence for the pathway: curator inference (PMID:3142867)
